enabled by cyp19a1a Drer
GO-CAM causal activity model. Organism: Danio rerio.
Gene products: cyp19a1a, dmrt1

Activities:
1. activity of cyp19a1a [PMID 32001440]
   is causally upstream of or within female gonad development [PMID 32001440]
2. activity of dmrt1 [PMID 32001440]
   is causally upstream of or within male gonad development [PMID 32001440]